Regulon: TCP14 regulon
Species: Arabidopsis thaliana
Database: AGRIS AtRegNet
Regulator gene: AT3G47620, TEOSINTE BRANCHED, cycloidea and PCF (TCP) 14

Targets (1):
- CCoAOMT1 (AT4G34050), S-adenosyl-L-methionine-dependent methyltransferases superfamily protein: direct, Taylor-Teeples et al. 2014, PMID 25533953
